MIBiG BGC0001778: showdomycin

Organism: Streptomyces showdoensis (NCBI taxon 68268)
Biosynthetic class: other
Locus: LAQS01000018.1, positions 12966-29440
Annotation: completeness unknown, quality questionable.

Compounds
- showdomycin: C9H11NO6, 229.0586 Da; SMILES OC[C@H]1O[C@H]([C@H](O)[C@@H]1O)C1=CC(=O)NC1=O; bioactivity: antibacterial, cytotoxic; database ids npatlas:NPA012925

Genes, in cluster order
- VO63_13540 (KKZ73322.1): diaminopimelate decarboxylase. predicted role: biosynthetic, additional; domains Orn_Arg_deC_N, Orn_DAP_Arg_deC
- VO63_13550 (KKZ73234.1): hypothetical protein
- VO63_13555 (KKZ73235.1): phosphoribosylanthranilate isomerase
- VO63_13565 (KKZ73236.1): MFS transporter. predicted role: transport
- VO63_13575 (KKZ73237.1): pseudouridine-5'-phosphate glycosidase
- VO63_13580 (KKZ73323.1): 2-hydroxychromene-2-carboxylate isomerase
- VO63_13585 (KKZ73238.1): deaminase
- VO63_13590 (KKZ73239.1): molecular chaperone
- VO63_13595 (KKZ73324.1): multidrug transporter
- VO63_13600 (KKZ73240.1): MarR family transcriptional regulator. predicted role: regulatory
- VO63_13605 (KKZ73241.1): fatty acid--CoA ligase. predicted role: biosynthetic, additional; domain order AMP-binding
- VO63_13610 (KKZ73242.1): phosphopantetheine attachment site family protein. predicted role: biosynthetic, additional
- VO63_13615 (KKZ73243.1): ectoine synthase. predicted role: biosynthetic; domains ectoine_synt
- VO63_13620 (KKZ73325.1): acyl-CoA dehydrogenase. predicted role: biosynthetic, additional; domains Acyl-CoA_dh_N, Acyl-CoA_dh_M, Acyl-CoA_dh_1
- VO63_13625 (KKZ73244.1): transglutaminase-like superfamily protein
- VO63_13630 (KKZ73245.1): maleate cis-trans isomerase
- VO63_13635 (KKZ73246.1): hypothetical protein

References: PMID 28418235